Pathway: L-arginine biosynthesis
Organism: Streptococcus agalactiae serotype V (strain ATCC BAA-611 / 2603 V/R)

Class: Amino-acid biosynthesis

Sub-pathway: carbamoyl phosphate from bicarbonate
Step 1 of 1: Carbamoyl phosphate synthase small chain, gene carA (SAG1043), UniProt P63732, EC 6.3.5.5
  hydrogencarbonate + L-glutamine + 2 ATP + H2O = carbamoyl phosphate + L-glutamate + 2 ADP + phosphate + 2 H(+) [RHEA:18633]
  L-glutamine + H2O = L-glutamate + NH4(+) [RHEA:15889]
  Function: Small subunit of the glutamine-dependent carbamoyl phosphate synthetase (CPSase). CPSase catalyzes the formation of carbamoyl phosphate from the ammonia moiety of glutamine, carbonate, and phosphate donated by ATP, constituting the first step of 2 biosynthetic pathways, one leading to arginine and/or urea and the other to pyrimidine nucleotides. The small subunit (glutamine amidotransferase) binds and cleaves glutamine to supply the large subunit with the substrate ammonia.
  Evidence for the pathway: by sequence model
Step 1 of 1: Carbamoyl phosphate synthase large chain, gene carB (SAG1042), UniProt Q8DZQ7, EC 6.3.4.16, 6.3.5.5
  hydrogencarbonate + L-glutamine + 2 ATP + H2O = carbamoyl phosphate + L-glutamate + 2 ADP + phosphate + 2 H(+) [RHEA:18633]
  hydrogencarbonate + NH4(+) + 2 ATP = carbamoyl phosphate + 2 ADP + phosphate + 2 H(+) [RHEA:18029]
  Cofactors: Mg(2+), Mn(2+)
  Function: Large subunit of the glutamine-dependent carbamoyl phosphate synthetase (CPSase). CPSase catalyzes the formation of carbamoyl phosphate from the ammonia moiety of glutamine, carbonate, and phosphate donated by ATP, constituting the first step of 2 biosynthetic pathways, one leading to arginine and/or urea and the other to pyrimidine nucleotides. The large subunit (synthetase) binds the substrates ammonia (free or transferred from glutamine from the small subunit), hydrogencarbonate and ATP and carries out an ATP-coupled ligase reaction, activating hydrogencarbonate by forming carboxy phosphate which reacts with ammonia to form carbamoyl phosphate.
  Evidence for the pathway: by sequence model

Sub-pathway: L-arginine from L-ornithine and carbamoyl phosphate
Step 2 of 3: Argininosuccinate synthase, gene argG (SAG0125), UniProt Q8E272, EC 6.3.4.5
  L-citrulline + L-aspartate + ATP = 2-(N(omega)-L-arginino)succinate + AMP + diphosphate + H(+) [RHEA:10932]
  Location: Cytoplasm
  Evidence for the pathway: by sequence model
Step 3 of 3: Argininosuccinate lyase, gene argH (SAG0126), UniProt Q8E271, EC 4.3.2.1
  2-(N(omega)-L-arginino)succinate = fumarate + L-arginine [RHEA:24020]
  Location: Cytoplasm
  Evidence for the pathway: by sequence model
